Organism: Homo sapiens

Complexes listed under this subunit:
1. [this subunit] x2 [PDB; PDB:5udz]
2. TUT4, [this subunit] [PDB; PDB:8ost]
3. TUT7, [this subunit] [PDB; PDB:8opt, PDB:8ops]
4. HT_DM_Cluster501: MTNR1A, MTNR1B, GPR50, LIN28B, [this subunit], GPR84 [Compleat; PMID 22036573]

Subunit: LIN28A